Candidate Homo sapiens genes, from OCR of the figure and alias matching: GALNT6, APC, CTNNB1, CCND1

Caption: A proposed model of the mechanism of GALNT6-mediated regulation of proliferation and metastasis thought β-catenin /MUC1-C signaling in breast cancer.
Paper: GALNT6 Promotes Tumorigenicity and Metastasis of Breast Cancer Cell via β-catenin/MUC1-C Signaling Pathway. Yingge Mao, et al. Int J Biol Sci. 2019;15(1):169-182. PMC6329923, Figure 8
Pathway figure: Proposed model of the mechanism of GALNT6-mediated regulation of proliferation and metastasis thought Beta-catenin /MUC1-C signaling in breast cancer
